indican biosynthesis

Organisms with evidence: Persicaria tinctoria, Strobilanthes cusia
Source: PlantCyc 17.0

Reaction steps:
1. indole + dioxygen + NADH + H+ => cis-indole-2,3-dihydrodiol + NAD+ (EC 1.13.11; RXN-9819)
   no enzyme is linked to this step in the database
2. cis-indole-2,3-dihydrodiol => indoxyl + H2O (RXN-9818; spontaneous)
3. UDP-α-D-glucose + indoxyl => H+ + indican + UDP (EC 2.4.1.220; 2.4.1.220-RXN)
   enzyme: indoxyl-UDPG glucosyltransferase [Strobilanthes cusia], gene not recorded; evidence: PMID 10680172. Note: The enzyme has been purified from Baphicacanthus cusia 863-fold to homogeneity. It has a molecular size of 60 kDa (although the subunit structure has not been studied), and accepts, in addition to indoxyl (3-OH indole) also the 4-OH, 5-OH, 6-OH and 7-OH-indole forms as substrartes, although activity is lower with the alternative substrates.

Identifier: PWY-6068
Pathway class: Secondary Metabolite Biosynthesis
Expected taxonomic range: Viridiplantae
References: PMID 10680172, 10795317, 6353574

Summary:
indican is the β-D-glucoside of indoxyl, and is found in several plant families, the most important being Acanthaceae, Asclepiadaceae, Apocynaceae, Fabaceae, and Polygonaceae. The function of indican in plants is still unknown. After enzymic or chemical hydrolysis, indican can converted back to indoxyl, which is spontaneously oxidized (in the presence of oxygen) to indigo. Indigo was one of the most important dye compounds in the past, and is still an esteemed dye. The pathway from indican biosynthesis diverts from that if L-tryptophan at indole, which is produced from (1S,2R)-1-C-(indol-3-yl)glycerol 3-phosphate by the α subunit of tryptophan synthase. Indole is converted by dioxygenase systems (enzyme complexes that form cis-dihydrodiols) to cis-indole-2,3-dihydrodiol, which spontaneously eliminate a water molecule to form indoxyl. While dioxygenase enzymes from the plants that are konwn to produce indigo have not been studied yet, bacterial enzymes, such as naphthalene 1,2-dioxygenase from Pseudomonas putida, have been used successfully for the production of indican in strain of E. coli engineered to produce indigo [PMID 6353574]. In the plant, indoxyl is converted to indican by indoxyl-UDPG glucosyltransferase. This enzyme has been purified from Baphicacanthus cusia [PMID 10680172] and Persicaria tinctoria [PMID 10795317].
